ATG41 (SGD:S000006171)
Organism: Saccharomyces cerevisiae S288C
Type: Gene Ontology causal activity model

Annotated activities:
- ATG41 acts in cytoplasm to vacuole targeting by the Cvt pathway [mutant phenotype: PMID 26565778]
- ATG41 acts in autophagosome assembly (part of autophagosome assembly) [mutant phenotype: PMID 26565778]
- ATG41 acts in macroautophagy (part of cellular response to nitrogen starvation) [mutant phenotype: PMID 26565778]
- ATG41 has no recorded molecular function [no data found: GO_REF:0000015]
- ATG41 acts in autophagy of mitochondrion [mutant phenotype: PMID 19793921]
Other statements:
- ATG41 has no recorded location [no data found: GO_REF:0000015]